perfluorooctane sulfonic acid (part 22 of 39)
Mus musculus, Comparative Toxicogenomics Database, MeSH C076994

- [perfluorooctane sulfonic acid co-treated with Cellulose] results in increased expression of NAT8L mRNA (PMID 36331819)
- [perfluorooctane sulfonic acid co-treated with Inulin] results in decreased expression of NAV1 mRNA (PMID 36331819)
- [perfluorooctane sulfonic acid co-treated with Cellulose] results in decreased expression of NAV2 mRNA (PMID 36331819)
- [perfluorooctane sulfonic acid co-treated with Inulin] results in increased expression of NAXE mRNA (PMID 36331819)
- [perfluorooctane sulfonic acid co-treated with Pectins] results in increased expression of NAXE mRNA (PMID 36331819)
- [perfluorooctane sulfonic acid co-treated with Cellulose] results in increased expression of NBDY mRNA (PMID 36331819)
- [perfluorooctane sulfonic acid co-treated with Pectins] results in increased expression of NBEAL1 mRNA (PMID 36331819)
- [perfluorooctane sulfonic acid co-treated with Cellulose] results in decreased expression of NBR1 mRNA (PMID 36331819)
- [perfluorooctane sulfonic acid co-treated with Inulin] results in decreased expression of NBR1 mRNA (PMID 36331819)
- [perfluorooctane sulfonic acid co-treated with Pectins] results in decreased expression of NBR1 mRNA (PMID 36331819)
- [perfluorooctane sulfonic acid co-treated with Inulin] results in increased expression of NCALD mRNA (PMID 36331819)
- [perfluorooctane sulfonic acid co-treated with Cellulose] results in increased expression of NCAPH mRNA (PMID 36331819)
- [perfluorooctane sulfonic acid co-treated with Inulin] results in decreased expression of NCBP1 mRNA (PMID 36331819)
- [perfluorooctane sulfonic acid co-treated with Cellulose] results in decreased expression of NCBP3 mRNA (PMID 36331819)
- [perfluorooctane sulfonic acid co-treated with Cellulose] results in increased expression of NCF2 mRNA (PMID 36331819)
- [perfluorooctane sulfonic acid co-treated with Cellulose] results in increased expression of NCKIPSD mRNA (PMID 36331819)
- [perfluorooctane sulfonic acid co-treated with Cellulose] results in increased expression of NCL mRNA (PMID 36331819)
- [perfluorooctane sulfonic acid co-treated with Cellulose] results in decreased expression of NCMAP mRNA (PMID 36331819)
- [perfluorooctane sulfonic acid co-treated with Pectins] results in decreased expression of NCMAP mRNA (PMID 36331819)
- [perfluorooctane sulfonic acid co-treated with Cellulose] results in decreased expression of NCOA5 mRNA (PMID 36331819)
- [perfluorooctane sulfonic acid co-treated with Inulin] results in decreased expression of NCOA5 mRNA (PMID 36331819)
- [perfluorooctane sulfonic acid co-treated with Cellulose] results in decreased expression of NCOR1 mRNA (PMID 36331819)
- [perfluorooctane sulfonic acid co-treated with Cellulose] results in decreased expression of NCOR2 mRNA (PMID 36331819)
- [perfluorooctane sulfonic acid co-treated with Pectins] results in decreased expression of NCSTN mRNA (PMID 36331819)
- [perfluorooctane sulfonic acid co-treated with Cellulose] results in increased expression of NDC80 mRNA (PMID 36331819)
- [perfluorooctane sulfonic acid co-treated with Pectins] results in increased expression of NDFIP2 mRNA (PMID 36331819)
- [perfluorooctane sulfonic acid co-treated with Cellulose] results in increased expression of NDRG1 mRNA (PMID 36331819)
- [perfluorooctane sulfonic acid co-treated with Inulin] results in increased expression of NDRG1 mRNA (PMID 36331819)
- [perfluorooctane sulfonic acid co-treated with Cellulose] results in decreased expression of NDRG2 mRNA (PMID 36331819)
- [perfluorooctane sulfonic acid co-treated with Pectins] results in decreased expression of NDRG2 mRNA (PMID 36331819)
- [perfluorooctane sulfonic acid co-treated with Cellulose] results in decreased expression of NDST1 mRNA (PMID 36331819)
- [perfluorooctane sulfonic acid co-treated with Cellulose] results in decreased expression of NDST2 mRNA (PMID 36331819)
- [perfluorooctane sulfonic acid co-treated with Inulin] results in decreased expression of NDST2 mRNA (PMID 36331819)
- [perfluorooctane sulfonic acid co-treated with Cellulose] results in increased expression of NDUFA10 mRNA (PMID 36331819)
- [perfluorooctane sulfonic acid co-treated with Cellulose] results in increased expression of NDUFA12 mRNA (PMID 36331819)
- PPARA protein inhibits the reaction [perfluorooctane sulfonic acid results in decreased expression of NDUFA12 mRNA] (PMID 20936131)
- PPARA protein inhibits the reaction [perfluorooctane sulfonic acid results in decreased expression of NDUFA2 mRNA] (PMID 20936131)
- PPARA protein inhibits the reaction [perfluorooctane sulfonic acid results in decreased expression of NDUFA3 mRNA] (PMID 20936131)
- PPARA protein inhibits the reaction [perfluorooctane sulfonic acid results in decreased expression of NDUFA5 mRNA] (PMID 20936131)
- [perfluorooctane sulfonic acid co-treated with Cellulose] results in increased expression of NDUFA7 mRNA (PMID 36331819)
- [perfluorooctane sulfonic acid co-treated with Pectins] results in increased expression of NDUFA7 mRNA (PMID 36331819)
- PPARA protein inhibits the reaction [perfluorooctane sulfonic acid results in decreased expression of NDUFA7 mRNA] (PMID 20936131)
- PPARA protein inhibits the reaction [perfluorooctane sulfonic acid results in decreased expression of NDUFA8 mRNA] (PMID 20936131)
- [perfluorooctane sulfonic acid co-treated with Cellulose] results in increased expression of NDUFAB1 mRNA (PMID 36331819)
- PPARA protein promotes the reaction [perfluorooctane sulfonic acid results in increased expression of NDUFAB1 mRNA] (PMID 20936131)
- [perfluorooctane sulfonic acid co-treated with Cellulose] results in increased expression of NDUFAF6 mRNA (PMID 36331819)
- [perfluorooctane sulfonic acid co-treated with Inulin] results in increased expression of NDUFAF6 mRNA (PMID 36331819)
- [perfluorooctane sulfonic acid co-treated with Cellulose] results in increased expression of NDUFAF7 mRNA (PMID 36331819)
- PPARA protein inhibits the reaction [perfluorooctane sulfonic acid results in decreased expression of NDUFB2 mRNA] (PMID 20936131)
- PPARA protein inhibits the reaction [perfluorooctane sulfonic acid results in decreased expression of NDUFB3 mRNA] (PMID 20936131)
- [perfluorooctane sulfonic acid co-treated with Pectins] results in increased expression of NDUFB4 mRNA (PMID 36331819)
- PPARA protein inhibits the reaction [perfluorooctane sulfonic acid results in decreased expression of NDUFB4 mRNA] (PMID 20936131)
- PPARA protein inhibits the reaction [perfluorooctane sulfonic acid results in decreased expression of NDUFB5 mRNA] (PMID 20936131)
- [perfluorooctane sulfonic acid co-treated with Cellulose] results in increased expression of NDUFC2 mRNA (PMID 36331819)
- [perfluorooctane sulfonic acid co-treated with Pectins] results in increased expression of NEAT1 mRNA (PMID 36331819)
- [perfluorooctane sulfonic acid co-treated with Cellulose] results in decreased expression of NEB mRNA (PMID 36331819)
- [perfluorooctane sulfonic acid co-treated with Cellulose] results in increased expression of NEBL mRNA (PMID 36331819)
- [perfluorooctane sulfonic acid co-treated with Inulin] results in increased expression of NEBL mRNA (PMID 36331819)
- [perfluorooctane sulfonic acid co-treated with Pectins] results in increased expression of NEBL mRNA (PMID 36331819)
- [perfluorooctane sulfonic acid co-treated with Cellulose] results in decreased expression of NECAB1 mRNA (PMID 36331819)
- [perfluorooctane sulfonic acid co-treated with Inulin] results in decreased expression of NECAB1 mRNA (PMID 36331819)
- [perfluorooctane sulfonic acid co-treated with Cellulose] results in decreased expression of NECAP1 mRNA (PMID 36331819)
- [perfluorooctane sulfonic acid co-treated with Cellulose] results in decreased expression of NECTIN2 mRNA (PMID 36331819)
- [perfluorooctane sulfonic acid co-treated with Cellulose] results in decreased expression of NEDD4L mRNA (PMID 36331819)
- [perfluorooctane sulfonic acid co-treated with Inulin] results in decreased expression of NEDD4L mRNA (PMID 36331819)
- [perfluorooctane sulfonic acid co-treated with Pectins] results in decreased expression of NEDD4L mRNA (PMID 36331819)
- [perfluorooctane sulfonic acid co-treated with Cellulose] results in increased expression of NEDD9 mRNA (PMID 36331819)
- [perfluorooctane sulfonic acid co-treated with Pectins] results in increased expression of NEDD9 mRNA (PMID 36331819)
- [perfluorooctane sulfonic acid co-treated with Cellulose] results in increased expression of NEK2 mRNA (PMID 36331819)
- [perfluorooctane sulfonic acid co-treated with Pectins] results in increased expression of NEK2 mRNA (PMID 36331819)
- [perfluorooctane sulfonic acid co-treated with Inulin] results in increased expression of NEK4 mRNA (PMID 36331819)
- [perfluorooctane sulfonic acid co-treated with Cellulose] results in increased expression of NEK6 mRNA (PMID 36331819)
- [perfluorooctane sulfonic acid co-treated with Pectins] results in increased expression of NEK6 mRNA (PMID 36331819)
- [perfluorooctane sulfonic acid co-treated with Cellulose] results in decreased expression of NEK9 mRNA (PMID 36331819)
- [perfluorooctane sulfonic acid co-treated with Cellulose] results in decreased expression of NELFCD mRNA (PMID 36331819)
- [perfluorooctane sulfonic acid co-treated with Cellulose] results in increased expression of NELFE mRNA (PMID 36331819)
- [perfluorooctane sulfonic acid co-treated with Cellulose] results in decreased expression of NEMP1 mRNA (PMID 36331819)
- [perfluorooctane sulfonic acid co-treated with Cellulose] results in increased expression of NENF mRNA (PMID 36331819)
- [perfluorooctane sulfonic acid co-treated with Pectins] results in increased expression of NENF mRNA (PMID 36331819)
- [perfluorooctane sulfonic acid co-treated with Cellulose] results in increased expression of NEXN mRNA (PMID 36331819)
- [perfluorooctane sulfonic acid co-treated with Cellulose] results in decreased expression of NFASC mRNA (PMID 36331819)
- [perfluorooctane sulfonic acid co-treated with Inulin] results in decreased expression of NFASC mRNA (PMID 36331819)
- [perfluorooctane sulfonic acid co-treated with Pectins] results in decreased expression of NFASC mRNA (PMID 36331819)
- [perfluorooctane sulfonic acid co-treated with Inulin] results in decreased expression of NFAT5 mRNA (PMID 36331819)
- [perfluorooctane sulfonic acid co-treated with Pectins] results in decreased expression of NFAT5 mRNA (PMID 36331819)
- [perfluorooctane sulfonic acid co-treated with Cellulose] results in decreased expression of NFATC1 mRNA (PMID 36331819)
- [perfluorooctane sulfonic acid co-treated with Inulin] results in decreased expression of NFATC1 mRNA (PMID 36331819)
- [perfluorooctane sulfonic acid co-treated with Cellulose] results in decreased expression of NFATC3 mRNA (PMID 36331819)
- [perfluorooctane sulfonic acid co-treated with Pectins] results in decreased expression of NFATC3 mRNA (PMID 36331819)
- 3,4,5,3',4'-pentachlorobiphenyl promotes the reaction [perfluorooctane sulfonic acid results in increased expression of NFE2L2 mRNA] (PMID 33096110)
- Calcitriol inhibits the reaction [perfluorooctane sulfonic acid results in increased expression of NFE2L2 protein] (PMID 36321694)
- NFE2L2 gene mutant form results in increased susceptibility to perfluorooctane sulfonic acid (PMID 33812015)
- [perfluorooctane sulfonic acid co-treated with Cellulose] results in increased expression of NFE2L2 mRNA (PMID 36331819)
- [perfluorooctane sulfonic acid co-treated with Dietary Fats co-treated with Dietary Carbohydrates] results in increased expression of NFE2L2 mRNA (PMID 32991729)
- perfluorooctane sulfonic acid inhibits the reaction [NFE2L2 protein binds to NQO1 promoter] (PMID 26548598)
- [perfluorooctane sulfonic acid co-treated with Cellulose] results in decreased expression of NFIC mRNA (PMID 36331819)
- [perfluorooctane sulfonic acid co-treated with Inulin] results in decreased expression of NFIC mRNA (PMID 36331819)
- [perfluorooctane sulfonic acid co-treated with Pectins] results in decreased expression of NFIC mRNA (PMID 36331819)
- [perfluorooctane sulfonic acid co-treated with Cellulose] results in decreased expression of NFIL3 mRNA (PMID 36331819)
- [perfluorooctane sulfonic acid co-treated with Inulin] results in decreased expression of NFIL3 mRNA (PMID 36331819)
- [perfluorooctane sulfonic acid co-treated with Pectins] results in decreased expression of NFIL3 mRNA (PMID 36331819)
- [perfluorooctane sulfonic acid co-treated with Cellulose] results in decreased expression of NFIX mRNA (PMID 36331819)
- [perfluorooctane sulfonic acid co-treated with Inulin] results in decreased expression of NFIX mRNA (PMID 36331819)
- [perfluorooctane sulfonic acid co-treated with Pectins] results in decreased expression of NFIX mRNA (PMID 36331819)
- [perfluorooctane sulfonic acid co-treated with Pectins] results in decreased expression of NFKB1 mRNA (PMID 36331819)
- [perfluorooctane sulfonic acid co-treated with Cellulose] results in increased expression of NFKB2 mRNA (PMID 36331819)
- 1,2-bis(2-aminophenoxy)ethane N,N,N',N'-tetraacetic acid acetoxymethyl ester inhibits the reaction [perfluorooctane sulfonic acid results in increased degradation of NFKBIA protein] (PMID 34006824)
- chelerythrine inhibits the reaction [perfluorooctane sulfonic acid results in increased degradation of NFKBIA protein] (PMID 34006824)
- [perfluorooctane sulfonic acid co-treated with Pectins] results in decreased expression of NFKBIA mRNA (PMID 36331819)
- [perfluorooctane sulfonic acid co-treated with Pectins] results in increased expression of NFKBIL1 mRNA (PMID 36331819)
- [perfluorooctane sulfonic acid co-treated with Inulin] results in increased expression of NFS1 mRNA (PMID 36331819)
- [perfluorooctane sulfonic acid co-treated with Pectins] results in increased expression of NFS1 mRNA (PMID 36331819)
- [perfluorooctane sulfonic acid co-treated with Cellulose] results in increased expression of NFU1 mRNA (PMID 36331819)
- [perfluorooctane sulfonic acid co-treated with Inulin] results in increased expression of NFU1 mRNA (PMID 36331819)
- [perfluorooctane sulfonic acid co-treated with Cellulose] results in decreased expression of NFXL1 mRNA (PMID 36331819)
- [perfluorooctane sulfonic acid co-treated with Inulin] results in increased expression of NFYB mRNA (PMID 36331819)
- [perfluorooctane sulfonic acid co-treated with Inulin] results in decreased expression of NGF mRNA (PMID 36331819)
- [perfluorooctane sulfonic acid co-treated with Inulin] results in decreased expression of NGFR mRNA (PMID 36331819)
- [perfluorooctane sulfonic acid co-treated with Cellulose] results in increased expression of NHERF1 mRNA (PMID 36331819)
- [perfluorooctane sulfonic acid co-treated with Inulin] results in increased expression of NHERF1 mRNA (PMID 36331819)
- [perfluorooctane sulfonic acid co-treated with Pectins] results in decreased expression of NHERF2 mRNA (PMID 36331819)
- [perfluorooctane sulfonic acid co-treated with Cellulose] results in increased expression of NHP2 mRNA (PMID 36331819)
- [perfluorooctane sulfonic acid co-treated with Inulin] results in increased expression of NHP2 mRNA (PMID 36331819)
- [perfluorooctane sulfonic acid co-treated with Pectins] results in increased expression of NHP2 mRNA (PMID 36331819)
- [perfluorooctane sulfonic acid co-treated with Cellulose] results in decreased expression of NHSL2 mRNA (PMID 36331819)
- [perfluorooctane sulfonic acid co-treated with Cellulose] results in increased expression of NID1 mRNA (PMID 36331819)
- [perfluorooctane sulfonic acid co-treated with Cellulose] results in decreased expression of NID2 mRNA (PMID 36331819)
- [perfluorooctane sulfonic acid co-treated with Cellulose] results in increased expression of NIFK mRNA (PMID 36331819)
- [perfluorooctane sulfonic acid co-treated with Inulin] results in increased expression of NIFK mRNA (PMID 36331819)
- [perfluorooctane sulfonic acid co-treated with Cellulose] results in increased expression of NINL mRNA (PMID 36331819)
- [perfluorooctane sulfonic acid co-treated with Cellulose] results in increased expression of NIP7 mRNA (PMID 36331819)
- [perfluorooctane sulfonic acid co-treated with Cellulose] results in increased expression of NIPA1 mRNA (PMID 36331819)
- [perfluorooctane sulfonic acid co-treated with Pectins] results in increased expression of NIPA1 mRNA (PMID 36331819)
- [perfluorooctane sulfonic acid co-treated with Inulin] results in decreased expression of NIPAL1 mRNA (PMID 36331819)
- [perfluorooctane sulfonic acid co-treated with Inulin] results in decreased expression of NIPBL mRNA (PMID 36331819)
- [perfluorooctane sulfonic acid co-treated with Pectins] results in decreased expression of NIPBL mRNA (PMID 36331819)
- [perfluorooctane sulfonic acid co-treated with Inulin] results in decreased expression of NIPSNAP2 mRNA (PMID 36331819)
- [perfluorooctane sulfonic acid co-treated with Cellulose] results in increased expression of NIT1 mRNA (PMID 36331819)
- [perfluorooctane sulfonic acid co-treated with Cellulose] results in decreased expression of NKAP mRNA (PMID 36331819)
- [perfluorooctane sulfonic acid co-treated with Inulin] results in increased expression of NLE1 mRNA (PMID 36331819)
- [perfluorooctane sulfonic acid co-treated with Inulin] results in decreased expression of NLGN2 mRNA (PMID 36331819)
- [perfluorooctane sulfonic acid co-treated with Cellulose] results in increased expression of NLN mRNA (PMID 36331819)
- [perfluorooctane sulfonic acid co-treated with Inulin] results in increased expression of NLN mRNA (PMID 36331819)
- [perfluorooctane sulfonic acid co-treated with Pectins] results in increased expression of NLN mRNA (PMID 36331819)
- [perfluorooctane sulfonic acid co-treated with Cellulose] results in decreased expression of NLRP12 mRNA (PMID 36331819)
- [perfluorooctane sulfonic acid co-treated with Pectins] results in decreased expression of NLRP12 mRNA (PMID 36331819)
- [perfluorooctane sulfonic acid co-treated with Cellulose] results in increased expression of NLRX1 mRNA (PMID 36331819)
- [perfluorooctane sulfonic acid co-treated with Cellulose] results in increased expression of NME1 mRNA (PMID 36331819)
- [perfluorooctane sulfonic acid co-treated with Inulin] results in increased expression of NME1 mRNA (PMID 36331819)
- [perfluorooctane sulfonic acid co-treated with Cellulose] results in increased expression of NME4 mRNA (PMID 36331819)
- [perfluorooctane sulfonic acid co-treated with Cellulose] results in increased expression of NME6 mRNA (PMID 36331819)
- [perfluorooctane sulfonic acid co-treated with Cellulose] results in decreased expression of NME7 mRNA (PMID 36331819)
- [perfluorooctane sulfonic acid co-treated with Pectins] results in decreased expression of NME7 mRNA (PMID 36331819)
- [perfluorooctane sulfonic acid co-treated with Cellulose] results in decreased expression of NMI mRNA (PMID 36331819)
- [perfluorooctane sulfonic acid co-treated with Cellulose] results in increased expression of NMNAT1 mRNA (PMID 36331819)
- [perfluorooctane sulfonic acid co-treated with Cellulose] results in increased expression of NMRAL1 mRNA (PMID 36331819)
- [perfluorooctane sulfonic acid co-treated with Cellulose] results in increased expression of NMRK1 mRNA (PMID 36331819)
- [perfluorooctane sulfonic acid co-treated with Inulin] results in increased expression of NMRK1 mRNA (PMID 36331819)
- [perfluorooctane sulfonic acid co-treated with Pectins] results in increased expression of NMRK1 mRNA (PMID 36331819)
- [perfluorooctane sulfonic acid co-treated with Cellulose] results in increased expression of NMT1 mRNA (PMID 36331819)
- [perfluorooctane sulfonic acid co-treated with Cellulose] results in increased expression of NMT2 mRNA (PMID 36331819)
- [perfluorooctane sulfonic acid co-treated with Inulin] results in increased expression of NMT2 mRNA (PMID 36331819)
- [perfluorooctane sulfonic acid co-treated with Pectins] results in increased expression of NMT2 mRNA (PMID 36331819)
- [Dietary Fats co-treated with perfluorooctane sulfonic acid] results in decreased expression of NNMT mRNA (PMID 33483757)
- [perfluorooctane sulfonic acid co-treated with Cellulose] results in decreased expression of NNMT mRNA (PMID 36331819)
- [perfluorooctane sulfonic acid co-treated with Inulin] results in decreased expression of NNMT mRNA (PMID 36331819)
- [perfluorooctane sulfonic acid co-treated with Cellulose] results in increased expression of NOA1 mRNA (PMID 36331819)
- [perfluorooctane sulfonic acid co-treated with Inulin] results in increased expression of NOA1 mRNA (PMID 36331819)
- [perfluorooctane sulfonic acid co-treated with Cellulose] results in increased expression of NOB1 mRNA (PMID 36331819)
- [perfluorooctane sulfonic acid co-treated with Pectins] results in decreased expression of NOL10 mRNA (PMID 36331819)
- [perfluorooctane sulfonic acid co-treated with Cellulose] results in increased expression of NOL12 mRNA (PMID 36331819)
- [perfluorooctane sulfonic acid co-treated with Cellulose] results in increased expression of NOL3 mRNA (PMID 36331819)
- [perfluorooctane sulfonic acid co-treated with Inulin] results in increased expression of NOL3 mRNA (PMID 36331819)
- [perfluorooctane sulfonic acid co-treated with Pectins] results in increased expression of NOL3 mRNA (PMID 36331819)
- [perfluorooctane sulfonic acid co-treated with Cellulose] results in decreased expression of NOL4L mRNA (PMID 36331819)
- [perfluorooctane sulfonic acid co-treated with Inulin] results in decreased expression of NOL7 mRNA (PMID 36331819)
- [perfluorooctane sulfonic acid co-treated with Cellulose] results in increased expression of NOL8 mRNA (PMID 36331819)
- [perfluorooctane sulfonic acid co-treated with Pectins] results in decreased expression of NOL9 mRNA (PMID 36331819)
- [perfluorooctane sulfonic acid co-treated with Cellulose] results in increased expression of NOP16 mRNA (PMID 36331819)
- [perfluorooctane sulfonic acid co-treated with Cellulose] results in increased expression of NOP56 mRNA (PMID 36331819)
- [perfluorooctane sulfonic acid co-treated with Inulin] results in increased expression of NOP56 mRNA (PMID 36331819)
- [perfluorooctane sulfonic acid co-treated with Cellulose] results in increased expression of NOP58 mRNA (PMID 36331819)
- [perfluorooctane sulfonic acid co-treated with Pectins] results in decreased expression of NOS3 mRNA (PMID 36331819)
- [perfluorooctane sulfonic acid co-treated with Cellulose] results in increased expression of NOSIP mRNA (PMID 36331819)
- [perfluorooctane sulfonic acid co-treated with Cellulose] results in increased expression of NOSTRIN mRNA (PMID 36331819)
- [perfluorooctane sulfonic acid co-treated with Inulin] results in decreased expression of NOSTRIN mRNA (PMID 36331819)
- Cannabidiol inhibits the reaction [perfluorooctane sulfonic acid results in increased expression of NOX4 mRNA] (PMID 36988283)
- Cannabidiol inhibits the reaction [perfluorooctane sulfonic acid results in increased expression of NOX4 protein] (PMID 36988283)
- [perfluorooctane sulfonic acid co-treated with Inulin] results in increased expression of NOX4 mRNA (PMID 36331819)
- [perfluorooctane sulfonic acid co-treated with Cellulose] results in increased expression of NPB mRNA (PMID 36331819)
- [perfluorooctane sulfonic acid co-treated with Cellulose] results in increased expression of NPDC1 mRNA (PMID 36331819)
- [perfluorooctane sulfonic acid co-treated with Pectins] results in increased expression of NPDC1 mRNA (PMID 36331819)
- [perfluorooctane sulfonic acid co-treated with Cellulose] results in increased expression of NPEPL1 mRNA (PMID 36331819)
- [perfluorooctane sulfonic acid co-treated with Cellulose] results in decreased expression of NPLOC4 mRNA (PMID 36331819)
- [perfluorooctane sulfonic acid co-treated with Cellulose] results in increased expression of NPM1 mRNA (PMID 36331819)
- [perfluorooctane sulfonic acid co-treated with Pectins] results in increased expression of NPM1 mRNA (PMID 36331819)
- [perfluorooctane sulfonic acid co-treated with Inulin] results in increased expression of NPNT mRNA (PMID 36331819)
- [perfluorooctane sulfonic acid co-treated with Pectins] results in increased expression of NPNT mRNA (PMID 36331819)
- [perfluorooctane sulfonic acid co-treated with Cellulose] results in decreased expression of NPR2 mRNA (PMID 36331819)
- [perfluorooctane sulfonic acid co-treated with Pectins] results in decreased expression of NPR2 mRNA (PMID 36331819)
- [perfluorooctane sulfonic acid co-treated with Pectins] results in decreased expression of NPRL2 mRNA (PMID 36331819)
- [perfluorooctane sulfonic acid co-treated with Cellulose] results in increased expression of NPTN mRNA (PMID 36331819)
- [3,4,5,3',4'-pentachlorobiphenyl co-treated with perfluorooctane sulfonic acid] results in increased expression of NQO1 mRNA (PMID 33096110)
- [Dietary Fats co-treated with perfluorooctane sulfonic acid] results in increased expression of NQO1 mRNA (PMID 32979393)
- [perfluorooctane sulfonic acid co-treated with Cellulose] results in increased expression of NQO1 mRNA (PMID 36331819)
- [perfluorooctane sulfonic acid co-treated with Dietary Fats co-treated with Dietary Carbohydrates] results in increased expression of NQO1 mRNA (PMID 32991729)
- [perfluorooctane sulfonic acid co-treated with Inulin] results in increased expression of NQO1 mRNA (PMID 36331819)
- [perfluorooctane sulfonic acid co-treated with Pectins] results in increased expression of NQO1 mRNA (PMID 36331819)
- [perfluorooctane sulfonic acid co-treated with Cellulose] results in increased expression of NQO2 mRNA (PMID 36331819)
- [perfluorooctane sulfonic acid co-treated with Inulin] results in increased expression of NQO2 mRNA (PMID 36331819)
- [perfluorooctane sulfonic acid co-treated with Pectins] results in increased expression of NQO2 mRNA (PMID 36331819)
- [perfluorooctane sulfonic acid co-treated with Pectins] results in decreased expression of NR0B2 mRNA (PMID 36331819)
- [perfluorooctane sulfonic acid co-treated with Pectins] results in decreased expression of NR1D1 mRNA (PMID 36331819)
- [perfluorooctane sulfonic acid co-treated with Cellulose] results in decreased expression of NR1H2 mRNA (PMID 36331819)
- [perfluorooctane sulfonic acid co-treated with Pectins] results in decreased expression of NR1H2 mRNA (PMID 36331819)
- [perfluorooctane sulfonic acid co-treated with Cellulose] results in decreased expression of NR1H3 mRNA (PMID 36331819)
- PPARA gene mutant form promotes the reaction [perfluorooctane sulfonic acid results in increased expression of NR1H3 mRNA] (PMID 25949234)
- perfluorooctane sulfonic acid binds to and results in increased activity of NR1I2 protein (PMID 33049310)
- [perfluorooctane sulfonic acid co-treated with Ethanol] results in increased expression of NR1I2 mRNA (PMID 40347464)
- [perfluorooctane sulfonic acid co-treated with Ethanol] results in increased expression of NR1I3 mRNA (PMID 40347464)
- [perfluorooctane sulfonic acid co-treated with Cellulose] results in increased expression of NR2C1 mRNA (PMID 36331819)
- [perfluorooctane sulfonic acid co-treated with Inulin] results in increased expression of NR2C1 mRNA (PMID 36331819)
- [perfluorooctane sulfonic acid co-treated with Cellulose] results in decreased expression of NR2C2 mRNA (PMID 36331819)
- [perfluorooctane sulfonic acid co-treated with Cellulose] results in decreased expression of NR2F6 mRNA (PMID 36331819)
- [perfluorooctane sulfonic acid co-treated with Pectins] results in decreased expression of NR2F6 mRNA (PMID 36331819)
- [perfluorooctane sulfonic acid co-treated with Cellulose] results in decreased expression of NR3C1 mRNA (PMID 36331819)
- [perfluorooctane sulfonic acid co-treated with Inulin] results in decreased expression of NR4A1 mRNA (PMID 36331819)
- [perfluorooctane sulfonic acid co-treated with Cellulose] results in decreased expression of NR5A2 mRNA (PMID 36331819)
- [Dietary Fats co-treated with perfluorooctane sulfonic acid] results in decreased expression of N-R5S127 mRNA (PMID 33483757)
- [perfluorooctane sulfonic acid co-treated with Inulin] results in decreased expression of NRADD mRNA (PMID 36331819)
- [perfluorooctane sulfonic acid co-treated with Inulin] results in increased expression of NRARP mRNA (PMID 36331819)
- [perfluorooctane sulfonic acid co-treated with Cellulose] results in decreased expression of NRBF2 mRNA (PMID 36331819)
- [perfluorooctane sulfonic acid co-treated with Pectins] results in decreased expression of NRBF2 mRNA (PMID 36331819)
- [perfluorooctane sulfonic acid co-treated with Cellulose] results in decreased expression of NRBP1 mRNA (PMID 36331819)
- [perfluorooctane sulfonic acid co-treated with Cellulose] results in decreased expression of NRBP2 mRNA (PMID 36331819)
- [perfluorooctane sulfonic acid co-treated with Pectins] results in decreased expression of NRBP2 mRNA (PMID 36331819)
- [perfluorooctane sulfonic acid co-treated with Cellulose] results in decreased expression of NREP mRNA (PMID 36331819)
- [perfluorooctane sulfonic acid co-treated with Inulin] results in decreased expression of NREP mRNA (PMID 36331819)
- [perfluorooctane sulfonic acid co-treated with Pectins] results in decreased expression of NRF1 mRNA (PMID 36331819)
- [perfluorooctane sulfonic acid co-treated with Cellulose] results in increased expression of NRG1 mRNA (PMID 36331819)
